Clarithromycin Drug Metabolism Action Pathway (PW145297)

Organism: Homo sapiens
Category: Drug Action

Compounds and other labels in the diagram:
Clarithromycin